MNXR188688: Propanoyl-CoA transport, chloroplast

Reaction: propanoyl-CoA (MNXM1364266) [side 1] = propanoyl-CoA (MNXM1364266) [side 2]
Mass and charge balanced. Transport between compartments.
Compounds:
- propanoyl-CoA (MNXM1364266; chebi:57392), C24H36N7O17P3S, charge -4, SMILES CCC(=O)SCCNC(=O)CCNC(=O)[C@H](O)C(C)(C)COP(=O)([O-])OP(=O)([O-])OC[C@H]1O[C@@H](N2C=NC3=C2N=CN=C3N)[C@H](O)[C@@H]1OP(=O)([O-])[O-]

The same reaction in each source database:
- BiGG PPCOAth (Propanoyl-CoA transport, chloroplast): Propanoyl-CoA [chloroplast] = Propanoyl-CoA [cytosol]
- BiGG PPCOAtm (Propanoyl-CoA transport, mitochondria): Propanoyl-CoA [mitochondrion] = Propanoyl-CoA [cytosol]
- BiGG r1292 (Postulated transport reaction): Propanoyl-CoA [peroxisome] = Propanoyl-CoA [cytosol]
- ModelSEED rxn32564 (TR_met1064_c_v; propanoyl-CoA transport): Propionyl-CoA [inside] = Propionyl-CoA [outside]
- ModelSEED rxn32568 (TR_met1064_c_r; propanoyl-CoA transport): Propionyl-CoA [inside] = Propionyl-CoA [outside]
- ModelSEED rxn34399 (propanoyl-CoA transport, chloroplast; R_PPCOAth; propanoyl-CoA transport): Propionyl-CoA [inside] = Propionyl-CoA [outside]
- ModelSEED rxn34525 (propanoyl-CoA transport, mitochondria; R_PPCOAtm; propanoyl-CoA transport): Propionyl-CoA [inside] = Propionyl-CoA [outside]
- VMH r1291: Propanoyl-CoA [cytosol] => Propanoyl-CoA [mitochondrion]
- VMH r1292: Propanoyl-CoA [cytosol] => Propanoyl-CoA [peroxisome]
